# dolichyl-phosphate beta-glucosyltransferase
KEGG ortholog K00729
Symbol: ALG5
EC: 2.4.1.117

Reactions catalysed
UDP-glucose + Dolichyl phosphate <=> UDP + Dolichyl beta-D-glucosyl phosphate (R01005)

Pathways
N-Glycan biosynthesis (map00510)
Metabolic pathways (map01100)

Modules
N-glycan precursor biosynthesis (M00055)

Diseases
Polycystic kidney disease (H00542)

Functional classification
KEGG Orthology (KO) > Brite Hierarchies > Protein families: metabolism > Glycosyltransferases
Enzymes > 2. Transferases > 2.4  Glycosyltransferases > 2.4.1  Hexosyltransferases > 2.4.1.117  dolichyl-phosphate beta-glucosyltransferase
Glycosyltransferases > N-Glycan biosynthesis > Dol-linked oligosaccharide

Genes in model organisms
Homo sapiens (human): ALG5
Mus musculus (house mouse): Alg5
Drosophila melanogaster (fruit fly): wol
Caenorhabditis elegans (nematode): algn-5
Saccharomyces cerevisiae (budding yeast): ALG5
Arabidopsis thaliana (thale cress): AT2G39630
Rattus norvegicus (rat): Alg5
Danio rerio (zebrafish): alg5
Schizosaccharomyces pombe (fission yeast): alg5
Oryza sativa japonica (Japanese rice): 4334604

Cross-references
COG: COG0463
GO: 0004581
CAZy: GT2

References
Heesen S et al. Isolation of the ALG5 locus encoding the UDP-glucose:dolichyl-phosphate glucosyltransferase from Saccharomyces cerevisiae. Eur J Biochem 224:71-9 (1994) PMID:8076653
